Complex: Gm130-Grasp65-p115 complex
Species: Rattus norvegicus
Database: CORUM
Description: GRASP65 and GM130 interact under interphase and mitotic conditions, and bind to the vesicle docking protein p115.
Synonyms: Gorasp1-Golga2-Uso1 complex
Functions: vesicle docking; Golgi reassembly; cell cycle phase transition; Golgi membrane
Cell line: liver Golgi membrane
Purification: molecular sieving
Reference: PMID 9628863

Subunits (3):
- Golga2 (golgin A2): Golgin subfamily A member 2
- Uso1 (USO1 vesicle transport factor): General vesicular transport factor p115
- Gorasp1 (golgi reassembly stacking protein 1): Golgi reassembly-stacking protein 1
